EC 3.5.4.36: mRNA(cytosine6666) deaminase (BRENDA)
Reaction: cytosine6666 in apolipoprotein B mRNA + H2O = uracil6666 in apolipoprotein B mRNA + NH3
Class: Hydrolases > Acting on carbon-nitrogen bonds, other than peptide bonds > In cyclic amidines
Synonyms: apo B messenger RNA editing protein, apoB mRNA-editing enzyme catalytic polypeptide 1, APOBEC-1, APOBEC1, apolipoprotein B mRNA editing enzyme, apolipoprotein B mRNA editing enzyme, catalytic polypeptide 1, REPR

Johnson, D.F.; Poksay, K.S.; Innerarity, T.L. The mechanism for apo-B mRNA editing is deamination (1993), Biochem. Biophys. Res. Commun., 195, 1204-1210.
Organisms: Oryctolagus cuniculus
Natural substrates and products: cytosine6666 in apolipoprotein B mRNA + H2O -> uracil6666 in apolipoprotein B mRNA + NH3 (apolipoprotein B mRNA editing at nucleotide 6666 converts cytidine to uridine, transforming the codon for glutamine-2153 to a termination codon)
Source tissue: enterocyte

Barnes, C.; Smith, H.C. Apolipoprotein B mRNA editing in vitro is a zinc-dependent process (1993), Biochem. Biophys. Res. Commun., 197, 1410-1414.
Organisms: Rattus norvegicus
Protein: Apobec1 (P38483)
Metals and ions: Zinc (the enzyme contains tightly bound zinc, zinc exhibits a specific role in apoB mRNA editing)
Inhibitors (-): 1,10-phenanthroline

Chester, A.; Somasekaram, A.; Tzimina, M.; Jarmuz, A.; Gisbourne, J.; O'Keefe, R.; Scott, J.; Navaratnam, N. The apolipoprotein B mRNA editing complex performs a multifunctional cycle and suppresses nonsense-mediated decay (2003), EMBO J., 22, 3971-3982.
Organisms: Homo sapiens
Protein: APOBEC1 (P41238)
Natural substrates and products: cytosine6666 in apolipoprotein B mRNA + H2O -> uracil6666 in apolipoprotein B mRNA + NH3 (APOBEC1, catalytic component of an RNA-editing complex, transports the complementing specificity factor ACF to and from the nucleus as cargo. Expression of APOBEC1 alone edits apoB RNA and generates a substrate for nonsense-mediated decay. The APOBEC1/ACF editing complex protects the edited apoB RNA from nonsense-mediated decay and transports the RNA to the cytoplasm for translation)
Cloning: expression in Escherichia coli or in Sf9 cells
Names used: APOBEC1 (catalytic component of an RNA-editing complex)

Fujino, T.; Navaratnam, N.; Scott, J. Human apolipoprotein B RNA editing deaminase gene (APOBEC1) (1998), Genomics, 47, 266-275.
Organisms: Homo sapiens
Protein: APOBEC1 (P41238)
Cloning: characterization of the APOBEC-1 gene and an unusual aberrant splicing pattern of the pre-mRNA
Names used: APOBEC1

Navaratnam, N.; Morrison, J.R.; Bhattacharya, S.; Patel, D.; Funahashi, T.; Giannoni, F.; Teng, B.B.; Davidson, N.O., Scott, J. The p27 catalytic subunit of the apolipoprotein B mRNA editing enzyme is a cytidine deaminase (1993), J. Biol. Chem., 268, 20709-20712.
Organisms: Rattus norvegicus
Protein: Apobec1 (P38483)
Metals and ions: Zinc (contains zinc at the active site)
Inhibitors (-): 1,10-phenanthroline; 1,7-phenanthroline has no effect
Molecular weight: 27000 Da (catalytic subunit of the apoB mRNA editing enzyme)
pH optimum: 7.4 (assay at)

Driscoll, D.M.; Zhang, Q. Expression and characterization of p27, the catalytic subunit of the apolipoprotein B mRNA editing enzyme (1994), J. Biol. Chem., 269, 19843-19847.
Organisms: Rattus norvegicus
Protein: Apobec1 (P38483)
Metals and ions: Zinc (the zinc finger in p27 may be required for catalysis, protein-protein interactions, or binding to apoB mRNA)
Variants: C96S (mutation abolishes activity); H61R (mutation abolishes activity); P92L (mutation abolishes activity)
Cloning: expression of the catalytic subunit of the editing enzyme, p27, in McArdle 7777 cells and in in COS cells. Transfected COS and CHO cells express p27 but lack additional proteins that are required for editing

Yamanakam, S.; Poksay, K.S.; Balestra, M.E.; Zeng, G.Q.; Innerarity, T.L. Cloning and mutagenesis of the rabbit ApoB mRNA editing protein. A zinc motif is essential for catalytic activity, and noncatalytic auxiliary factor(s) of the editing complex are widely distributed (1994), J. Biol. Chem., 269, 21725-21734.
Organisms: Oryctolagus cuniculus
Protein: APOBEC1 (P47855)
Substrates and products: cytosine6666 in apolipoprotein B mRNA + H2O -> uracil6666 in apolipoprotein B mRNA + NH3 (auxiliary proteins of the apoB mRNA editing complex, which are essential for editing activity, exist in organs devoid of significant apoB mRNA editing or apoB synthesis)
Metals and ions: Zinc (the enzyme requires zinc for its catalytic activity. A zinc motif is essential for catalytic activity. His61, Cys93, and Cys96 are essential for editing activity, probably because they coordinate zinc)
Variants: C93A (the mutant retains 4% of wild-type editing activity); C96A (mutant lacks activity); E63A (mutant lacks activity); H61A (mutant lacks activity); H61C (mutant shows 80% of wild-type editing activity); the truncated mutant form of the rabbit REPR that lacks the COOH-terminal one-third containing the putative leucine-rich motif is catalytically inactive; P92A (the mutant retains 18% of wild-type editing activity); V62A (the mutant retains 89% of wild-type editing activity)
Molecular weight: 28000 Da (calculated from nucleotide sequence)
Cloning: expression in COS-7 cells
Names used: REPR

MacGinnitie, A.J.; Anant, S.; Davidson, N.O. Mutagenesis of apobec-1, the catalytic subunit of the mammalian apolipoprotein B mRNA editing enzyme, reveals distinct domains that mediate cytosine nucleoside deaminase, RNA binding, and RNA editing activity (1995), J. Biol. Chem., 270, 14768-14775.
Organisms: Rattus norvegicus
Metals and ions: Zinc (zinc binding is required for both apoB RNA editing and cytidine deaminase activity)
Source tissue: intestine
Variants: C93S (loss of RNA editing activity, great reduction of cytidine deaminase activity); C96S (wild-type levels of RNA binding, loss of RNA editing activity, great reduction of cytidine deaminase activity); E63Q (wild-type levels of RNA binding, mutation abolishes both cytidine deaminase and RNA editing activity); H61C (mutation retains both editing and cytidine deaminase activity); H61R (mutation abolishes RNA binding, loss of RNA editing activity, great reduction of cytidine deaminase activity); mutation of the first four leucines within the heptad repeat of the leucine-rich region (LRR) of apobec-1 results in reduced RNA editing but reservation of wild-type cytidine deaminase activity; P92L (mutation abolishes both cytidine deaminase and RNA editing activity)
Cloning: expressed in Escherichia coli, as a glutathione S-transferase fusion protein. Overexpression of wild-type apobec-1 in McA 7777 cells results in a 5-6-fold increase in editing of endogenous apoB
Names used: APOBEC-1; apolipoprotein B mRNA editing enzyme

Innerarity, T.L.; Boren, J.; Yamanaka, S.; Olofsson, S.O. Biosynthesis of apolipoprotein B48-containing lipoproteins. Regulation by novel post-transcriptional mechanisms (1996), J. Biol. Chem., 271, 2353-2536.
Organisms: Mus musculus, Rattus norvegicus
Protein: Apobec1 (P51908) [Mus musculus]; Apobec1 (P38483) [Rattus norvegicus]
Natural substrates and products: cytosine6666 in apolipoprotein B mRNA + H2O -> uracil6666 in apolipoprotein B mRNA + NH3 (the enzyme specifically catalyzes the deamination of cytidine at position 6666 in apolipoprotein B mRNA to form an uridine. This changes the codon at position 2153 from a genomically encoded CAA (glutamine) to an in-frame stop codon. Apolipoprotein B mRNA editing occurs in the small intestines of all mammals and in the livers of rats, mice, dogs, and horses. Hepatic editing activity is regulated by growth hormone, thyroxine, cortisol, fasting, and diet) [Mus musculus, Rattus norvegicus]
Substrates and products: cytosine6666 in apolipoprotein B mRNA + H2O -> uracil6666 in apolipoprotein B mRNA + NH3 [Mus musculus]; cytosine6666 in apolipoprotein B mRNA + H2O -> uracil6666 in apolipoprotein B mRNA + NH3 (the enzyme is not able to edit apoB RNA in vitro without the addition of complementary or auxiliary proteins) [Rattus norvegicus]
Metals and ions: Zinc (zinc-dependent enzyme. The amino acids His61, Cys93, and Cys96 chelate zinc) [Rattus norvegicus]
Source tissue: colon (low level) [Rattus norvegicus]; heart (low level) [Mus musculus]; kidney (low level) [Mus musculus, Rattus norvegicus]; liver [Mus musculus, Rattus norvegicus]; lung (low level) [Mus musculus, Rattus norvegicus]; muscle (low level) [Mus musculus]; small intestine [Mus musculus, Rattus norvegicus]; spleen [Mus musculus]; spleen (low level) [Rattus norvegicus]
Names used: apoB mRNA-editing enzyme catalytic polypeptide 1 (catalytic subunit of the apoB mRNA editing complex) [Mus musculus, Rattus norvegicus]; APOBEC-1 (catalytic subunit of the apoB mRNA editing complex) [Mus musculus, Rattus norvegicus]

Petersen-Mahrt, S.K.; Neuberger, M.S. In vitro deamination of cytosine to uracil in single-stranded DNA by apolipoprotein B editing complex catalytic subunit 1 (APOBEC1) (2003), J. Biol. Chem., 278, 19583-19586.
Organisms: Rattus norvegicus
Protein: Apobec1 (P38483)
Substrates and products: cytosine in single-stranded DNA + H2O -> uracil in single-stranded DNA + NH3 (when expressed in bacteria, APOBEC1 can deaminate cytosine in DNA. Its activity on DNA is specific for single-stranded DNA and exhibits dependence on local sequence context)
Cloning: expression in Escherichia coli
Names used: APOBEC1 (catalytic component of an RNA-editing complex)

Blanc, V.; Xie, Y.; Luo, J.; Kennedy, S.; Davidson, N.O. Intestine-specific expression of Apobec-1 rescues apolipoprotein B RNA editing and alters chylomicron production in Apobec1-/- mice (2012), J. Lipid Res., 53, 2643-2655.
Organisms: Mus musculus
Protein: Apobec1 (P51908)
Natural substrates and products: cytosine6666 in apolipoprotein B mRNA + H2O -> uracil6666 in apolipoprotein B mRNA + NH3 (intestine-specific expression of Apobec-1 rescues apolipoprotein B RNA editing and alters chylomicron production in Apobec1-/- mice)
Substrates and products: cytosine6666 in apolipoprotein B mRNA + H2O -> uracil6666 in apolipoprotein B mRNA + NH3
Source tissue: small intestine
Names used: APOBEC1 (catalytic component of an RNA-editing complex)

Mehta, A.; Kinter, M.T.; Sherman, N.E.; Driscoll, D.M. Molecular cloning of apobec-1 complementation factor, a novel RNA-binding protein involved in the editing of apolipoprotein B mRNA (2000), Mol. Cell. Biol., 20, 1846-1854.
Organisms: Rattus norvegicus
Protein: Apobec1 (P38483)
Natural substrates and products: cytosine6666 in apolipoprotein B mRNA + H2O -> uracil6666 in apolipoprotein B mRNA + NH3
Substrates and products: cytosine6666 in apolipoprotein B mRNA + H2O -> uracil6666 in apolipoprotein B mRNA + NH3 (the apobec-1 complementation factor (ACF) and apobec-1 comprise the minimal protein requirements for specific and efficient editing of apo-B mRNA in vitro. ACF is also involved in editing in vivo. A model of the enzyme is elaborated in which ACF functions as the RNA-binding subunit that binds to the 11-nucleotide mooring sequence downstream of the editing site and docks apobec-1 to deaminate C6666. The fact that ACF is widely expressed in human tissues that lack apobec-1 and apo-B mRNA suggests that ACF may be involved in other RNA editing or RNA processing events)
Names used: APOBEC-1

Rosenberg, B.R.; Hamilton, C.E.; Mwangi, M.M.; Dewell, S.; Papavasiliou, F.N. Transcriptome-wide sequencing reveals numerous APOBEC1 mRNA-editing targets in transcript 3' UTRs (2011), Nat. Struct. Mol. Biol., 18, 230-236.
Organisms: Mus musculus
Protein: Apobec1 (P51908)
Natural substrates and products: cytosine in RNA + H2O -> uracil in RNA + NH3 (transcriptome-wide sequencing reveals numerous APOBEC1 mRNA editing targets in transcript 3' untranslated regions, a molecular mechanism that suggests additional roles for APOBEC1 beyond its function in apolipoprotein regulation); cytosine6666 in apolipoprotein B mRNA + H2O -> uracil6666 in apolipoprotein B mRNA + NH3
Substrates and products: cytosine in RNA + H2O -> uracil in RNA + NH3 (APOBEC1 site-specifically edits many mRNA transcripts other than apoB in small intestine enterocytes. Transcriptome-wide sequencing reveals numerous APOBEC1 mRNA editing targets in transcript 3' untranslated regions)
Names used: APOBEC1 (catalytic component of an RNA-editing complex)

Fujino, T.; Navaratnam, N.; Jarmuz, A.; von Haeseler, A.; Scott, J. C->U editing of apolipoprotein B mRNA in marsupials: identification and characterisation of APOBEC-1 from the American opossum Monodelphus domestica (1999), Nucleic Acids Res., 27, 2662-2671.
Organisms: Monodelphis domestica
Protein: APOBEC1 (Q9TUI7)
Natural substrates and products: cytosine6666 in apolipoprotein B mRNA + H2O -> uracil6666 in apolipoprotein B mRNA + NH3
Substrates and products: cytosine6666 in apolipoprotein B mRNA + H2O -> uracil6666 in apolipoprotein B mRNA + NH3 (the activity of opossum APOBEC-1 in the presence of both chicken and rodent auxiliary editing proteins is comparable to that of other mammals)
Source tissue: no APOBEC1 is expresed in liver; small intestine
Molecular weight: 27000 Da (SDS-PAGE)
Cloning: expression in Escherichia coli, the opossum APOBEC-1 gene has the same intron/exon organisation in the coding sequence as the eutherian gene
Names used: APOBEC1 (catalytic component of an RNA-editing complex)

Ikeda, T.; Ohsugi, T.; Kimura, T.; Matsushita, S.; Maeda, Y.; Harada, S.; Koito, A. The antiretroviral potency of APOBEC1 deaminase from small animal species (2008), Nucleic Acids Res., 36, 6859-6871.
Organisms: Mesocricetus auratus, Mus musculus, Mustela putorius furo, Oryctolagus cuniculus, Rattus norvegicus
Protein: APOBEC1 (Q9EQP0) [Mesocricetus auratus]; Apobec1 (P51908) [Mus musculus]; APOBEC1 (B2NIW5) [Mustela putorius furo]; APOBEC1 (P47855) [Oryctolagus cuniculus]; Apobec1 (P38483) [Rattus norvegicus]
Substrates and products: APOBEC1 possesses antiviral activity. It is capable of inhibiting the infectivity of various lentiviruses in tissue culture models [Mus musculus, Rattus norvegicus, Mustela putorius furo, Oryctolagus cuniculus, Mesocricetus auratus]
Function: physiological function (unlike their human counterparts, APOBEC1 in a wide range of mammalian species may function as a defense mechanism regulating retroelements) [Mus musculus, Rattus norvegicus, Mustela putorius furo, Oryctolagus cuniculus, Mesocricetus auratus]
Variants: E63A (inactive mutant enzyme. The ability of the mutant proteins to restrict the infectivity of wild-type and DELTAvif viruses are severely, but not completely impaired) [Oryctolagus cuniculus]; E63Q (inactive mutant enzyme. The ability of the mutant proteins to restrict the infectivity of wild-type and DELTAvif viruses are severely, but not completely impaired) [Oryctolagus cuniculus]
Names used: APOBEC1 (catalytic component of an RNA-editing complex) [Mus musculus, Rattus norvegicus, Mustela putorius furo, Oryctolagus cuniculus, Mesocricetus auratus]

Xie, K.; Sowden, M.P.; Dance, G.S.; Torelli, A.T.; Smith, H.C.; Wedekind, J.E. The structure of a yeast RNA-editing deaminase provides insight into the fold and function of activation-induced deaminase and APOBEC-1 (2004), Proc. Natl. Acad. Sci. USA, 101, 8114-8119.
Organisms: Homo sapiens
Protein: APOBEC1 (P41238)
Subunits: x * 28192, APOBEC-1 from human has proven difficult to purify at levels sufficient for structural studies. Cytosine deaminase from Saccharomyces cerevisiae (CDD1) can be purified readily, which is relevant due to its orthology with APOBEC-1 at the level of both cytidine deaminase (CDA) sequence similarity (27%) and mRNA-editing activity on apolipoprotein B (apoB) substrates. Crystal structure of ScCDD1 is determined to 2.0 A resolution, which reveals that the fundamental CDA fold is necessary and sufficient for C-to-U deamination in pyrimidine metabolism, as well as RNA editing. The data from the CDD1 structure provide the basis for comparative modeling of the APOBEC-1 structure
Molecular weight: 28192 Da (x * 28192, APOBEC-1 from human has proven difficult to purify at levels sufficient for structural studies. Cytosine deaminase from Saccharomyces cerevisiae (CDD1) can be purified readily, which is relevant due to its orthology with APOBEC-1 at the level of both cytidine deaminase (CDA) sequence similarity (27%) and mRNA-editing activity on apolipoprotein B (apoB) substrates. Crystal structure of ScCDD1 is determined to 2.0 A resolution, which reveals that the fundamental CDA fold is necessary and sufficient for C-to-U deamination in pyrimidine metabolism, as well as RNA editing. The data from the CDD1 structure provide the basis for comparative modeling of the APOBEC-1 structure)

Chester, A.; Weinreb, V.; Carter, C.W.Jr.; Navaratnam, N. Optimization of apolipoprotein B mRNA editing by APOBEC1 apoenzyme and the role of its auxiliary factor, ACF (2004), RNA, 10, 1399-1411.
Organisms: Homo sapiens
Protein: APOBEC1 (P41238)
Natural substrates and products: cytosine6666 in apolipoprotein B mRNA + H2O -> uracil6666 in apolipoprotein B mRNA + NH3
Substrates and products: cytosine6666 in apolipoprotein B mRNA + H2O -> uracil6666 in apolipoprotein B mRNA + NH3 (the apolipoprotein B mRNA editing subunit, APOBEC1, has considerable residual enzymatic activity on a minimal apoB mRNA substrate, even in the absence of any auxiliary factors. The effect of the auxiliary factor ACF is to broaden the temperature range of APOBEC1 activity, lowering the optimal temperature and enabling it to function optimally at lower temperatures. A model consistent with this observation is that at lower temperatures ACF promotes a conformational transition in the RNA substrate that occurs spontaneously at higher temperature)
Metals and ions: NaCl (optimal activity of APOBEC1 without auxiliary factor at 80 mM ionic strength, optimal activity of APOBEC1 in presence of the auxiliary factor ACF at 90 mM)
Activators (+): APOBEC1 complementation factor (broadens the temperature range of APOBEC1 activity, lowers the optimal temperature and enables it to function optimally at lower temperatures, it promotes at lower temperatures a conformational transition in the RNA substrate that occurs spontaneously at higher temperature)
KM: 0.000000017 mM for cytosine6666 in apolipoprotein B mRNA (30°C, pH 7.0, APOBEC1 in presence of the auxiliary factor ACF); 0.000000027 mM for cytosine6666 in apolipoprotein B mRNA (41°C, pH 7.0, APOBEC1 in presence of the auxiliary factor ACF); 0.00000021 mM for cytosine6666 in apolipoprotein B mRNA (30°C, pH 7.5, APOBEC1 without auxiliary factor); 0.00000022 mM for cytosine6666 in apolipoprotein B mRNA (41°C, pH 7.5, APOBEC1 without auxiliary factor)
Subunits: x * 46000, SDS-PAGE
Molecular weight: 46000 Da (x * 46000, SDS-PAGE)
pH optimum: 7 (APOBEC1 in presence of the auxiliary factor ACF); 7.5 (APOBEC1 without auxiliary factor)
Temperature optimum: 30 °C (APOBEC1 in presence of the auxiliary factor ACF); 45 °C (APOBEC1 without auxiliary factor)
Cloning: high level expression of APOBEC1 in Sf9 cells as an N-terminal GST fusion protein. Substantial RNA editing activity of APOBEC1 alone may be responsible for the hyperediting observed upon overexpression of APOBEC1 in transgenic mice. These animals develop hepatocellular carcinomas
Names used: APOBEC1 (catalytic component of an RNA-editing complex)

Teng, B.; Burant, C.F.; Davidson, N.O. Molecular cloning of an apolipoprotein B messenger RNA editing protein (1994), Science, 260, 1816-1819.
Organisms: Rattus norvegicus
Protein: Apobec1 (P38483)
Natural substrates and products: cytosine6666 in apolipoprotein B mRNA + H2O -> uracil6666 in apolipoprotein B mRNA + NH3 (mammalian apolipoprotein B (apo B) exists in two forms, each the product of a single gene. The shorter form, apo B48, arises by posttranscriptional RNA editing whereby cytidine deamination produces a UAA termination codon)
Source tissue: colon; small intestine
Subunits: x * 27277, calculated from sequence
Molecular weight: 27277 Da (x * 27277, calculated from sequence); 27280 Da (calculated from sequence)
Cloning: when the catalytic subunit of the editing enzyme, p27, is expressed in Xenopus oocytes, it requires other proteins to edit apoB mRNA in vitro
Names used: apo B messenger RNA editing protein; REPR

Severi, F.; Conticello, S.G. Flow-cytometric visualization of C>U mRNA editing reveals the dynamics of the process in live cells (2015), RNA Biol., 12, 389-397.
Organisms: Homo sapiens
Protein: APOBEC1 (P41238)
Natural substrates and products: cytosine6666 in apolipoprotein B mRNA + H2O -> uracil6666 in apolipoprotein B mRNA + NH3
Activators (+): APOBEC1 complementation factor (required for enzyme-mediated RNA editing)
Localisation: nucleus
Source tissue: HEK-293T cell; Huh-7 cell
Variants: E63A (inactive)
Names used: APOBEC1; apolipoprotein B mRNA editing enzyme, catalytic polypeptide 1